Cdh5 (cadherin 5)
Mus musculus, PhosphoSitePlus regulatory sites

Protein type: Cell adhesion; Membrane protein, integral; Motility/polarity/chemotaxis
UniProt: P55284

Modified sites with a known effect (7):
- Y645 phosphorylation: IHEQLVTyDEEGGGE | process: cell motility, altered | note: affects cell migration and increased endothelial cell barrier permeability | PMID 18096689
- Y658 phosphorylation: GEMDTTSyDVSVLNS | function: activity, induced; molecular association, regulation; receptor recycling, induced | protein binding: GPSM2 (induced); CTNND1 (disrupted) | note: induces VE-cadherin trafficking to adherent junctions | PMID 20530207; 28712573; 32327488
- S665 phosphorylation: YDVSVLNsVRGGSTK | function: ubiquitination; intracellular localization | PMID 26668327
- Y685 phosphorylation: MDARPAVyTQVQKPP | function: receptor internalization, induced; molecular association, regulation; phosphorylation | process: endocytosis, induced; cell growth, altered | protein binding: CSK (induced) | note: decreases vessel maturation | PMID 15861137; 33550461; 37237266
- Y731 phosphorylation: PYDTLHIyGYEGAES | domain CADH_Y-type_LIR | function: receptor internalization, induced; molecular association, regulation | process: apoptosis, induced; cell motility, altered; endocytosis, inhibited | protein binding: CTNNB1 (disrupted) | PMID 18096689; 24487320; 34914018; 37237266
- Y733 phosphorylation: DTLHIYGyEGAESIA | domain CADH_Y-type_LIR | process: cell motility, altered | note: affects cell migration and increased endothelial cell barrier permeability | PMID 18096689
- S776 phosphorylation: MLAELYGsDPQEELI | function: molecular association, regulation | protein binding: PAR3 (induced) | note: enhances PDZ-ligand interactions | PMID 20047332
